A KEGG ortholog group

## Pathways
- Basal transcription factors (map03022)
- Viral carcinogenesis (map05203)

## Functional classification
- KEGG Orthology (KO) > Brite Hierarchies > Protein families: genetic information processing > Transcription machinery
- Transcription machinery > Eukaryotic type > RNA polymerase II system > Basal transcription factors > TFIIE
- Transcription machinery > Prokaryotic type > Archaeal type > Basal transcription factors > this ortholog

Name of this ortholog: transcription initiation factor TFIIE subunit alpha
KEGG ortholog K03136
Symbol: TFIIE1, GTF2E1, TFA1, tfe

## Genes in model organisms
- Homo sapiens (human): GTF2E1
- Mus musculus (house mouse): Gtf2e1, AU015228
- Drosophila melanogaster (fruit fly): TfIIEalpha
- Caenorhabditis elegans (nematode): gtf-2E1
- Saccharomyces cerevisiae (budding yeast): TFA1
- Arabidopsis thaliana (thale cress): AT1G03280, AT4G20340, AT4G20810
- Rattus norvegicus (rat): Gtf2e1
- Danio rerio (zebrafish): gtf2e1
- Schizosaccharomyces pombe (fission yeast): tfa1
- Oryza sativa japonica (Japanese rice): 107277854, 107278090, 4345330

## Cross-references
- COG: COG1675
- GO: 0016251

## References
- Okuda M et al. Structural insight into the TFIIE-TFIIH interaction: TFIIE and p53 share the binding region on TFIIH. EMBO J 27:1161-71 (2008) doi:10.1038/emboj.2008.47
- Ouhammouch M et al. A fully recombinant system for activator-dependent archaeal transcription. J Biol Chem 279:51719-21 (2004) doi:10.1074/jbc.C400446200
